sep00480 in Staphylococcus epidermidis ATCC 12228
Subsystem of Genome-scale metabolic model of Staphylococcus epidermidis ATCC 12228 (BioModels MODEL2012220002), a genome-scale metabolic model of Staphylococcus epidermidis ATCC 12228. It holds 8 reactions and 9 genes.

1. Alanyl aminopeptidase (cys-gly), EC 3.4.11.1, 3.4.11.2, 3.4.11.23, 3.4.13.-, 3.4.13.18
   Cys-Gly + H2O → L-Cysteine + Glycine  (cytosol)
   Genes: NP_764191.1 or NP_764748.1 or NP_764860.1
   Rhea 28783, 28784; KEGG R00899; MetaNetX MNXR95828, MNXR718

2. Aminopeptidase (pro-gly)
   H2O + L-Prolinylglycine → Glycine + L-Proline  (cytosol)
   Genes: NP_764191.1 or NP_764748.1
   Rhea 28799, 28800; MetaNetX MNXR95829, MNXR26681

3. Glucose 6-phosphate dehydrogenase, EC 1.1.1.363, 1.1.1.49
   D-Glucose 6-phosphate + NADP+ ⇌ 6-phospho-D-glucono-1,5-lactone + H+ + NADPH  (cytosol)
   Genes: NP_764743.1
   Rhea 15841, 15842; KEGG R00835; MetaNetX MNXR99907, MNXR69082

4. Gamma glutamyltransferase, EC 3.4.19.-, 3.4.19.13
   Reduced glutathione + H2O → Cys-Gly + L-Glutamate  (extracellular space)
   Genes: NP_765644.1
   Rhea 28807, 28808; KEGG R00494; MetaNetX MNXR100136

5. Phosphogluconate dehydrogenase, EC 1.1.1.351, 1.1.1.44
   6-Phospho-D-gluconate + NADP+ → CO2 + NADPH + D-Ribulose 5-phosphate  (cytosol)
   Genes: NP_764747.1
   Rhea 10116, 10117; KEGG R01528; MetaNetX MNXR100389, MNXR2793

6. Glutathione peridoxase, EC 1.11.1.9
   2 Reduced glutathione + Hydrogen peroxide → Oxidized glutathione + 2 H2O  (cytosol)
   Genes: NP_764538.1 or NP_765738.1
   Rhea 16833, 16834; KEGG R00274; MetaNetX MNXR100446, MNXR83072

7. Glutathione hydralase (periplasmic), EC 3.4.19.-, 3.4.19.13
   Reduced glutathione + H2O → Cys-Gly + L-Glutamate  (periplasm)
   Genes: NP_765644.1
   Rhea 28807, 28808; KEGG R00494; MetaNetX MNXR100136, MNXR83073

8. Isocitrate dehydrogenase (NADP), EC 1.1.1.42
   Isocitrate + NADP+ ⇌ 2-Oxoglutarate + CO2 + NADPH  (cytosol)
   Genes: NP_764925.1
   Rhea 19629, 19630; KEGG R00267; MetaNetX MNXR100781, MNXR31729